RHEA:68932: octanoate + NADPH + ATP + H(+) = octanal + AMP + diphosphate + NADP(+)

Left side:
- octanoate: CHEBI:25646; formula C8H15O2, charge -1; SMILES CCCCCCCC(=O)[O-]
- NADPH [NADPH(4−)]: CHEBI:57783; formula C21H26N7O17P3, charge -4; SMILES NC(=O)C1=CN([C@@H]2O[C@H](COP(=O)([O-])OP(=O)([O-])OC[C@H]3O[C@@H](n4cnc5c(N)ncnc54)[C@H](OP(=O)([O-])[O-])[C@@H]3O)[C@@H](O)[C@H]2O)C=CC1
- ATP [ATP(4−)]: CHEBI:30616; formula C10H12N5O13P3, charge -4; SMILES Nc1ncnc2c1ncn2[C@@H]1O[C@H](COP(=O)([O-])OP(=O)([O-])OP(=O)([O-])[O-])[C@@H](O)[C@H]1O
- H(+) [hydron]: CHEBI:15378; formula H, charge 1; SMILES [H+]
Right side:
- octanal: CHEBI:17935; formula C8H16O, charge 0; SMILES CCCCCCCC=O
- AMP [adenosine 5'-monophosphate(2−)]: CHEBI:456215; formula C10H12N5O7P, charge -2; SMILES Nc1ncnc2c1ncn2[C@@H]1O[C@H](COP(=O)([O-])[O-])[C@@H](O)[C@H]1O
- diphosphate [diphosphate(3−)]: CHEBI:33019; formula HO7P2, charge -3; SMILES O=P([O-])([O-])OP(=O)([O-])O
- NADP(+) [NADP(3−)]: CHEBI:58349; formula C21H25N7O17P3, charge -3; SMILES NC(=O)c1ccc[n+]([C@@H]2O[C@H](COP(=O)([O-])OP(=O)([O-])OC[C@H]3O[C@@H](n4cnc5c(N)ncnc54)[C@H](OP(=O)([O-])[O-])[C@@H]3O)[C@@H](O)[C@H]2O)c1
Reaction SMILES (left to right): CCCCCCCC(=O)[O-].NC1=NC=NC2=C1N=CN2[C@@H]1O[C@H](COP(=O)([O-])OP(=O)([O-])OP(=O)([O-])[O-])[C@@H](O)[C@H]1O.NC(=O)C1=CN([C@@H]2O[C@H](COP(=O)([O-])OP(=O)([O-])OC[C@H]3O[C@@H](N4C=NC5=C4N=CN=C5N)[C@H](OP(=O)([O-])[O-])[C@@H]3O)[C@@H](O)[C@H]2O)C=CC1.[H+]>>[H]C(=O)CCCCCCC.NC1=NC=NC2=C1N=CN2[C@@H]1O[C@H](COP(=O)([O-])[O-])[C@@H](O)[C@H]1O.O=P([O-])([O-])OP(=O)([O-])O.NC(=O)C1=CC=C[N+]([C@@H]2O[C@H](COP(=O)([O-])OP(=O)([O-])OC[C@H]3O[C@@H](N4C=NC5=C4N=CN=C5N)[C@H](OP(=O)([O-])[O-])[C@@H]3O)[C@@H](O)[C@H]2O)=C1
Status: approved, chemically balanced.
Specific form of: a carboxylate + NADPH + ATP + H(+) = an aldehyde + AMP + diphosphate + NADP(+) (RHEA:50916)

Enzymes curated in Swiss-Prot (1 proteins, 1 organisms):
- Neurospora crassa (strain ATCC 24698 / 74-OR23-1A / CBS 708.71 / DSM 1257 / FGSC 987): NCU05000, Carboxylic acid reductase (Q7RW48; physiological direction left-to-right; experimental; PMID:29515539)

Literature: PMID:29515539
